EC 5.3.2.6: 2-hydroxymuconate tautomerase

Reaction catalysed:
- (2Z,4E)-2-hydroxyhexa-2,4-dienedioate = (3E)-2-oxohex-3-enedioate
Other names: 4-oxalocrotonate isomerase; 4-oxalocrotonate tautomerase
Comments:
- Involved in the meta-cleavage pathway for the degradation of phenols, modified phenols and catechols.
- The enol form (2Z,4E)-2-hydroxyhexa-2,4-dienedioate is produced as part of this pathway and is converted to the keto form (3E)-2-oxohex-3-enedioate by the enzyme.
- Another keto form, (4E)-2-oxohex-4-enedioate (4-oxalocrotonate), was originally thought to be produced by the enzyme but later shown to be produced non-enzymatically.
Class: Isomerases (EC 5.-.-.-) > Intramolecular oxidoreductases (EC 5.3.-.-) > Interconverting keto- and enol-groups (EC 5.3.2.-)
Rhea reactions: (2Z,4E)-2-hydroxyhexa-2,4-dienedioate = (3E)-2-oxohex-3-enedioate (RHEA:33431)
Pathways recorded on its proteins:
- Aromatic compound metabolism; salicylate degradation (5)
- Xenobiotic degradation; toluene degradation (3)
- Xenobiotic degradation; xylene degradation (2)

Swiss-Prot proteins (9 in 6 organisms):
- Bacillus subtilis (strain 168): ywhB (P70994)
- Comamonas testosteroni (Pseudomonas testosteroni): aphI (Q9RHM8)
- Pseudomonas fluorescens: nahJ (Q8KRR5)
- Pseudomonas putida (Arthrobacter siderocapsulatus): xylH (Q01468), xylH (Q8RQD2), nahJ (Q9Z431), tdnL (Q93JW0)
- Pseudomonas sp. (strain CF600): dmpI (P49172)
- Stutzerimonas stutzeri (Pseudomonas stutzeri): nahJ (Q9ZI54)
